RHEA:22140: a nucleoside 5'-phosphate + H2O = a nucleoside + phosphate

Participants:
- a nucleoside 5'-phosphate [nucleoside 5'-phosphate dianion]: CHEBI:57867; formula C5H7O6PR2, charge -2; SMILES [1*][C@@H]1O[C@H](COP(=O)([O-])[O-])[C@@H](O)[C@H]1[2*]
- H2O [water]: CHEBI:15377; formula H2O, charge 0; SMILES O
- a nucleoside [nucleoside]: CHEBI:33838; formula C5H8O3R2, charge 0; SMILES *[C@@H]1[C@H](O)[C@@H](CO)O[C@H]1*
- phosphate [hydrogenphosphate]: CHEBI:43474; formula HO4P, charge -2; SMILES O=P([O-])([O-])O
Reaction SMILES (left to right): [1*][C@@H]1O[C@H](COP(=O)([O-])[O-])[C@@H](O)[C@H]1[2*].[H]O[H]>>*[C@@H]1[C@H](O)[C@@H](CO)O[C@H]1*.O=P([O-])([O-])O
Status: approved, chemically balanced.
Gene Ontology function: GO:0008253 5'-nucleotidase activity
Cross-references: EcoCyc RXN-14473; MetaCyc RXN-14473; KEGG R01572
Specific form of: a phosphate monoester + H2O = an alcohol + phosphate (RHEA:15017)
General form of 2 reaction(s):
- a ribonucleoside 5'-phosphate + H2O = a ribonucleoside + phosphate (RHEA:12484)
- a 2'-deoxyribonucleoside 5'-phosphate + H2O = a 2'-deoxyribonucleoside + phosphate (RHEA:36167)

Literature: PMID:5699060
